SynGO synapse annotation of Apbb1
GO-CAM causal activity model. Organism: Rattus norvegicus.
Rationale: Figure 5: "The adaptor protein Fe65 (APBB1) is present in Schaffer collaterals/CA1 dendritic spine hippocampal synapses where it colocalizes with P2X2 subunits. Immunogold localization of Fe65 using Fe65-32 (A-C) or Fe65-35 (D-G) antibodies. Gold particles were found both at the pre- and postsynaptic specialization of excitatory hippocampal synapses.". Experimental description: M&M: "Light and Electron Microscopy Four postnatal day 35 Sprague-Dawley rats were transcardially perfused. " antibody: "Polyclonal antibodies were raised in rabbits using the GST fusion protein containing amino acids 197-255 or amino acids 40-100 of Fe65 (antibodies Fe65-32 or -35, respectively)."
Gene products: Apbb1

Annotated activities:
1. activity of Apbb1 [electron microscopy, immunodetection assay: PMID 16330549]
   occurs in: presynapse (part of Schaffer collateral - CA1 synapse) [PMID 16330549]